Curated chemical-gene interactions, Comparative Toxicogenomics Database
Organism: Homo sapiens

The compound results in decreased expression of mRNA:
- CCND1, CDK2, MITF (PMID 28880216)

The compound results in decreased expression of protein:
- EPAS1, NAT10 (PMID 32638257)

The compound results in increased expression of mRNA:
- CDKN1A (PMID 28880216)

The compound results in decreased activity of protein:
- NAT10 (PMID 24786082)

Interactions in context:
- the compound inhibits the reaction [cobaltous chloride results in increased expression of and results in increased localization of HIF1A protein] (PMID 32638257)
- the compound inhibits the reaction [Oxygen deficiency results in increased expression of HIF1A protein] (PMID 32638257)

Effects on cell and tissue processes:
- the compound results in decreased blood vessel endothelial cell migration, in Human Umbilical Vein Endothelial Cells (PMID 32638257)
- the compound results in decreased epithelial tube formation, in Human Umbilical Vein Endothelial Cells (PMID 32638257)
- the compound results in increased mitotic S phase, in Cell Line, Tumor (PMID 28880216)
- the compound results in increased regulation of cell cycle, in Cell Line, Tumor (PMID 28880216)

Compound: 4-(4-cyanophenyl)-2-(2-cyclopentylidenehydrazinyl)thiazole (MeSH C000588556)
